L-Lactaldehyde Degradation (Aerobic) (SMP0002085, PW002073)

Organism: Escherichia coli
Category: Metabolite Pathway / Metabolic

Description
(S)-lactaldehyde is derived from degradation of L-fucose and rhamnose. (S)-lactaldehyde is converted to lactic acid by lactaldehyde dehydrogenase with NAD as cofactor. L-lactate dehydrogenase dehydrogenates lactic acid to pyruvic acid for the pathway of glycolysis and pyruvate dehydrogenase.

Reactions and transport
1. Water + (S)-lactaldehyde + NAD => NADH + L-Lactic acid + 2 Hydrogen Ion; catalyst: aldehyde dehydrogenase A, NAD-linked (aldA); EC 1.2.1.22
2. L-Lactic acid + oxidized electron acceptor => reduced electron acceptor + Pyruvic acid; catalyst: L-lactate dehydrogenase [cytochrome] (lldD)

Linked pathways
Fucose and Rhamnose Degradation via (S)-lactaldehyde; Glycolysis and Pyruvate Dehydrogenase via Pyruvic acid

Proteins
Lactaldehyde dehydrogenase (aldA, P25553); L-lactate dehydrogenase [cytochrome] (lldD, P33232)

Metabolites
(S)-lactaldehyde; Hydrogen Ion; L-Lactic acid; NAD; NADH; Pyruvic acid; Water; oxidized electron acceptor; reduced electron acceptor

References
PMID 1650346, PMID 1917845, PMID 9097039, PMID 9278503, PMID 8407843, PMID 8041620